INSIG1
Organism: Homo sapiens
Identifier: O15503
Protein name: Insulin-induced gene 1 protein

Regulation collected from pathway and interaction resources:
SCAP (Sterol regulatory element-binding protein cleavage-activating protein) inhibits INSIG1 [BioGRID, HPRD, Wang; PMID 23564452, 26555173, 32111832, 32432943, 12202038, 12482938, 12842885]
AMFR (E3 ubiquitin-protein ligase AMFR) inhibits INSIG1 [SIGNOR; PMID 25003069]
PRKAA1 (5'-AMP-activated protein kinase catalytic subunit alpha-1) activates INSIG1 [PhosphoSite, SIGNOR; PMID 30733434]
RNF139 (E3 ubiquitin-protein ligase RNF139) inhibits INSIG1 [BioGRID, SIGNOR; PMID 20068067]
Signalling regulators without a cited paper, each activates INSIG1: NR1I2, PPARD [Wang]
Signalling regulators without a cited paper, each acts on INSIG1: PCK1 [PhosphoSite]
E2F4 (Transcription factor E2F4) induces transcription of INSIG1 [DoRothEA-A, HTRIdb, PAZAR, RegNetwork, TRED, DoRothEA confidence A; PMID 17531812]
ESR1 (Estrogen receptor) regulates transcription of INSIG1 [HTRIdb; PMID 18414489]
FOXP3 (Forkhead box protein P3) regulates transcription of INSIG1 [HTRIdb; PMID 20554955]
PPARD (Peroxisome proliferator-activated receptor delta) induces transcription of INSIG1 [ExTRI, GEREDB, NTNU.Curated; PMID 18627005]
PPARG (Peroxisome proliferator-activated receptor gamma) induces transcription of INSIG1 [ExTRI, NTNU.Curated; PMID 15073165]
SREBF1 (Sterol regulatory element-binding protein 1) induces transcription of INSIG1 [ARACNe-GTEx, GEREDB, ReMap, TFactS, DoRothEA confidence A; PMID 15073165]
SREBF2 (Sterol regulatory element-binding protein 2) induces transcription of INSIG1 [ARACNe-GTEx, TFactS, DoRothEA confidence A; PMID 15073165]
hsa-miR-24-3p targets the mRNA of INSIG1 [miRTarBase; PMID 24677249]
Phosphorylation at Ser207 by PCK1 [PhosphoSite]
Phosphorylation at Thr222 by PRKAA1 [PhosphoSite, SIGNOR; PMID 30733434]
Binding partners, no direction known: HMGCR [BioGRID, HPRD, SPIKE; PMID 19458199, 20458442, 24371122, 12535518, 16189514]; SREBF2 [BioGRID, HPRD; PMID 12202038, 12242332]

Intercellular roles and location: intracellular, transmembrane